nicotinate-mononucleotide adenylyltransferase 	 (Nicotinate-nucleotide adenylyltransferase, nadD, UniProt P0A752)

Organism: Escherichia coli K-12
EC: 2.7.7.18

Reactions catalysed
nicotinate β-D-ribonucleotide + Adenosine triphosphate + Hydrogen Ion => Pyrophosphate + Nicotinic acid adenine dinucleotide

Function
Involved in catalytic activity. Catalyzes the reversible adenylation of nicotinate mononucleotide (NaMN) to nicotinic acid adenine dinucleotide (NaAD).